Pathway: purine nucleoside salvage
Organism: Mycobacterium tuberculosis (strain CDC 1551 / Oshkosh)

Class: Purine metabolism

Member: Purine nucleoside phosphorylase, gene punA (MT3406), UniProt P9WP00, EC 2.4.2.1
  a purine 2'-deoxy-D-ribonucleoside + phosphate = a purine nucleobase + 2-deoxy-alpha-D-ribose 1-phosphate [RHEA:36431]
